fusaridione A biosynthetic gene cluster (FunBGCs FBGC00055)

Organism: Fusarium heterosporum ATCC 74349
Core enzymes: PKS-NRPS, PT (DMATS)

Genes, in cluster order
- fsdK (AAV66102.1): DMATS-type prenyltransferase FsdK
- fsdD (AAV66107.2): methyltransferase FsdD
- fsdH (AGO65988.1): cytochrome P450 monooxygenase FsdH
- fsdG (AGO65989.1): major facilitator superfamily transporter FsdG
- fsdS (AAV66110.2): polyketide synthase-nonribosomal peptide synthetase FsdS
- gFH438 (AGO65990.1): hypothetical protein gFH438
- fsdC (AGO65991.1): enoylreductase-like protein FsdC

References: PMID 15724180, PMID 23614392, doi:10.1021/cb400159f